phosphomethylpyrimidine synthase
Rhea reaction RHEA:24840 (part 1 of 2)

Enzyme classification: EC 4.1.99.17, phosphomethylpyrimidine synthase
Equation: 5-amino-1-(5-phospho-beta-D-ribosyl)imidazole + S-adenosyl-L-methionine = 4-amino-2-methyl-5-(phosphooxymethyl)pyrimidine + CO + 5'-deoxyadenosine + formate + L-methionine + 3 H(+)
Left side:
- 5-amino-1-(5-phospho-beta-D-ribosyl)imidazole [5-amino-1-(5-phosphonato-β-D-ribosyl)imidazol-3-ium]: CHEBI:137981; formula C8H13N3O7P, charge -1; SMILES Nc1c[nH+]cn1[C@@H]1O[C@H](COP(=O)([O-])[O-])[C@@H](O)[C@H]1O
- S-adenosyl-L-methionine [S-adenosyl-L-methionine zwitterion]: CHEBI:59789; formula C15H23N6O5S, charge 1; SMILES C[S+](CC[C@H]([NH3+])C(=O)[O-])C[C@H]1O[C@@H](n2cnc3c(N)ncnc32)[C@H](O)[C@@H]1O
Right side:
- 4-amino-2-methyl-5-(phosphooxymethyl)pyrimidine [4-amino-2-methyl-5-phosphonatooxymethylpyrimidine(2−)]: CHEBI:58354; formula C6H8N3O4P, charge -2; SMILES Cc1ncc(COP(=O)([O-])[O-])c(N)n1
- CO [carbon monoxide]: CHEBI:17245; formula CO, charge 0; SMILES [C-]#[O+]
- 5'-deoxyadenosine: CHEBI:17319; formula C10H13N5O3, charge 0; SMILES C[C@H]1O[C@@H](n2cnc3c(N)ncnc32)[C@H](O)[C@@H]1O
- formate: CHEBI:15740; formula CHO2, charge -1; SMILES O=C[O-]
- L-methionine [L-methionine zwitterion]: CHEBI:57844; formula C5H11NO2S, charge 0; SMILES CSCC[C@H]([NH3+])C(=O)[O-]
- 3 x H(+) [hydron]: CHEBI:15378; formula H, charge 1; SMILES [H+]
Reaction SMILES (left to right): NC1=C[NH+]=CN1[C@@H]1O[C@H](COP(=O)([O-])[O-])[C@@H](O)[C@H]1O.C[S+](CC[C@H]([NH3+])C(=O)[O-])C[C@H]1O[C@@H](N2C=NC3=C2N=CN=C3N)[C@H](O)[C@@H]1O>>CC1=NC=C(COP(=O)([O-])[O-])C(N)=N1.[C-]#[O+].C[C@H]1O[C@@H](N2C=NC3=C(N)N=CN=C32)[C@H](O)[C@@H]1O.[H]C(=O)[O-].CSCC[C@H]([NH3+])C(=O)[O-].[H+].[H+].[H+]
Status: approved, chemically balanced.
Gene Ontology function: GO:0070284 phosphomethylpyrimidine synthase activity
Cross-references: EcoCyc PYRIMSYN1-RXN; MetaCyc PYRIMSYN1-RXN; KEGG R03472

Enzymes curated in Swiss-Prot (439 proteins, 432 organisms):
- Caulobacter vibrioides (strain ATCC 19089 / CIP 103742 / CB 15) (Caulobacter crescentus): thiC, Phosphomethylpyrimidine synthase (Q9A6Q5; experimental; PMID:18953358, PMID:20886485)
- Salmonella typhimurium (strain LT2 / SGSC1412 / ATCC 700720): thiC, Phosphomethylpyrimidine synthase (Q9L9I7; experimental; PMID:18686975)
- Acaryochloris marina (strain MBIC 11017): thiC, Phosphomethylpyrimidine synthase (B0CCG9; by sequence model)
- Acidithiobacillus ferrooxidans (strain ATCC 23270 / DSM 14882 / CIP 104768 / NCIMB 8455) (Ferrobacillus ferrooxidans (strain ATCC 23270)): thiC, Phosphomethylpyrimidine synthase (B7J7C4; by sequence model)
- Acidithiobacillus ferrooxidans (strain ATCC 53993 / BNL-5-31) (Leptospirillum ferrooxidans (ATCC 53993)): thiC, Phosphomethylpyrimidine synthase (B5EQ61; by sequence model)
- Acidovorax ebreus (strain TPSY) (Diaphorobacter sp. (strain TPSY)): thiC, Phosphomethylpyrimidine synthase (B9MFQ3; by sequence model)
- Acidovorax sp. (strain JS42): thiC, Phosphomethylpyrimidine synthase (A1WBZ7; by sequence model)
- Acinetobacter baumannii (strain AB0057): thiC, Phosphomethylpyrimidine synthase (B7I331; by sequence model)
- Acinetobacter baumannii (strain AB307-0294): thiC, Phosphomethylpyrimidine synthase (B7H1M6; by sequence model)
- Acinetobacter baumannii (strain ACICU): thiC, Phosphomethylpyrimidine synthase (B2I1W2; by sequence model)
- Acinetobacter baumannii (strain ATCC 17978 / DSM 105126 / CIP 53.77 / LMG 1025 / NCDC KC755 / 5377): thiC, Phosphomethylpyrimidine synthase (A3M1D2; by sequence model)
- Acinetobacter baumannii (strain AYE): thiC, Phosphomethylpyrimidine synthase (B0VDF1; by sequence model)
- Acinetobacter baumannii (strain SDF): thiC, Phosphomethylpyrimidine synthase (B0VMD7; by sequence model)
- Acinetobacter baylyi (strain ATCC 33305 / BD413 / ADP1): thiC, Phosphomethylpyrimidine synthase (Q6FFB6; by sequence model)
- Afipia carboxidovorans (strain ATCC 49405 / DSM 1227 / KCTC 32145 / OM5) (Oligotropha carboxidovorans): thiC, Phosphomethylpyrimidine synthase (B6JI86; by sequence model)
- Agrobacterium fabrum (strain C58 / ATCC 33970) (Agrobacterium tumefaciens (strain C58)): thiC, Phosphomethylpyrimidine synthase (Q8UCC9; by sequence model)
- Albidiferax ferrireducens (strain ATCC BAA-621 / DSM 15236 / T118) (Rhodoferax ferrireducens): thiC, Phosphomethylpyrimidine synthase (Q21XR6; by sequence model)
- Aliivibrio fischeri (strain ATCC 700601 / ES114) (Vibrio fischeri): thiC, Phosphomethylpyrimidine synthase (Q5E8W9; by sequence model)
- Aliivibrio fischeri (strain MJ11) (Vibrio fischeri): thiC, Phosphomethylpyrimidine synthase (B5FF66; by sequence model)
- Aliivibrio salmonicida (strain LFI1238) (Vibrio salmonicida (strain LFI1238)): thiC, Phosphomethylpyrimidine synthase (B6EGV1; by sequence model)
- Alkaliphilus metalliredigens (strain QYMF): thiC, Phosphomethylpyrimidine synthase (A6TVU5; by sequence model)
- Alkaliphilus oremlandii (strain OhILAs) (Clostridium oremlandii (strain OhILAs)): thiC, Phosphomethylpyrimidine synthase (A8MEI9; by sequence model)
- Alteromonas mediterranea (strain DSM 17117 / CIP 110805 / LMG 28347 / Deep ecotype): thiC, Phosphomethylpyrimidine synthase (B4S2W4; by sequence model)
- Anaeromyxobacter dehalogenans (strain 2CP-C): thiC, Phosphomethylpyrimidine synthase (Q2IID8; by sequence model)
- Anaeromyxobacter dehalogenans (strain ATCC BAA-258 / DSM 21875 / 2CP-1): thiC, Phosphomethylpyrimidine synthase (B8JAC3; by sequence model)
- Anaeromyxobacter sp. (strain Fw109-5): thiC, Phosphomethylpyrimidine synthase (A7HCC3; by sequence model)
- Anaeromyxobacter sp. (strain K): thiC, Phosphomethylpyrimidine synthase (B4UDM7; by sequence model)
- Anaplasma marginale (strain St. Maries): thiC, Phosphomethylpyrimidine synthase (Q5PB42; by sequence model)
- Anaplasma phagocytophilum (strain HZ): thiC, Phosphomethylpyrimidine synthase (Q2GKB1; by sequence model)
- Aquifex aeolicus (strain VF5): thiC, Phosphomethylpyrimidine synthase (O67259; by sequence model)
- Arabidopsis thaliana (Mouse-ear cress): THIC, Phosphomethylpyrimidine synthase, chloroplastic (O82392)
- Archaeoglobus fulgidus (strain ATCC 49558 / DSM 4304 / JCM 9628 / NBRC 100126 / VC-16): thiC, Phosphomethylpyrimidine synthase (O30259; by sequence model)
- Aromatoleum aromaticum (strain DSM 19018 / LMG 30748 / EbN1) (Azoarcus sp. (strain EbN1)): thiC, Phosphomethylpyrimidine synthase (Q5P6L3; by sequence model)
- Azoarcus olearius: thiC, Phosphomethylpyrimidine synthase (A1K3Q2; by sequence model)
- Bacillus anthracis: thiC, Phosphomethylpyrimidine synthase (Q81WY7; by sequence model)
- Bacillus anthracis (strain A0248): thiC, Phosphomethylpyrimidine synthase (C3P178; by sequence model)
- Bacillus anthracis (strain CDC 684 / NRRL 3495): thiC, Phosphomethylpyrimidine synthase (C3LEJ7; by sequence model)
- Bacillus cereus (strain 03BB102): thiC, Phosphomethylpyrimidine synthase (C1EZL5; by sequence model)
- Bacillus cereus (strain AH187): thiC, Phosphomethylpyrimidine synthase (B7HX62; by sequence model)
- Bacillus cereus (strain AH820): thiC, Phosphomethylpyrimidine synthase (B7JGF0; by sequence model)
- Bacillus cereus (strain ATCC 10987 / NRS 248): thiC, Phosphomethylpyrimidine synthase (P61423; by sequence model)
- Bacillus cereus (strain ATCC 14579 / DSM 31 / CCUG 7414 / JCM 2152 / NBRC 15305 / NCIMB 9373 / NCTC 2599 / NRRL B-3711): thiC, Phosphomethylpyrimidine synthase (Q815D5; by sequence model)
- Bacillus cereus (strain B4264): thiC, Phosphomethylpyrimidine synthase (B7HEM8; by sequence model)
- Bacillus cereus (strain G9842): thiC, Phosphomethylpyrimidine synthase (B7IPY9; by sequence model)
- Bacillus cereus (strain Q1): thiC, Phosphomethylpyrimidine synthase (B9J5N4; by sequence model)
- Bacillus cereus (strain ZK / E33L): thiC, Phosphomethylpyrimidine synthase (Q631C7; by sequence model)
- Bacillus cytotoxicus (strain DSM 22905 / CIP 110041 / 391-98 / NVH 391-98): thiC, Phosphomethylpyrimidine synthase (A7GUZ5; by sequence model)
- Bacillus licheniformis (strain ATCC 14580 / DSM 13 / JCM 2505 / CCUG 7422 / NBRC 12200 / NCIMB 9375 / NCTC 10341 / NRRL NRS-1264 / Gibson 46): thiC, Phosphomethylpyrimidine synthase (Q65M65; by sequence model)
- Bacillus mycoides (strain KBAB4) (Bacillus weihenstephanensis): thiC, Phosphomethylpyrimidine synthase (A9VR68; by sequence model)
- Bacillus pumilus (strain SAFR-032): thiC, Phosphomethylpyrimidine synthase (A8FFR8; by sequence model)
- Bacillus subtilis (strain 168): thiC, Phosphomethylpyrimidine synthase (P45740; by sequence model)
- Bacillus thuringiensis (strain Al Hakam): thiC, Phosphomethylpyrimidine synthase (A0RL17; by sequence model)
- Bacillus thuringiensis subsp. konkukian (strain 97-27): thiC, Phosphomethylpyrimidine synthase (Q6HB59; by sequence model)
- Bacillus velezensis (strain DSM 23117 / BGSC 10A6 / LMG 26770 / FZB42) (Bacillus amyloliquefaciens subsp. plantarum): thiC, Phosphomethylpyrimidine synthase (A7Z2P5; by sequence model)
- Bacteroides fragilis (strain ATCC 25285 / DSM 2151 / CCUG 4856 / JCM 11019 / LMG 10263 / NCTC 9343 / Onslow / VPI 2553 / EN-2): thiC, Phosphomethylpyrimidine synthase (Q5LCA5; by sequence model)
- Bacteroides fragilis (strain YCH46): thiC, Phosphomethylpyrimidine synthase (Q64T99; by sequence model)
- Bacteroides thetaiotaomicron (strain ATCC 29148 / DSM 2079 / JCM 5827 / CCUG 10774 / NCTC 10582 / VPI-5482 / E50): thiC, Phosphomethylpyrimidine synthase (Q8AA15; by sequence model)
- Bartonella bacilliformis (strain ATCC 35685 / KC583 / Herrer 020/F12,63): thiC, Phosphomethylpyrimidine synthase (A1US11; by sequence model)
- Bartonella henselae (strain ATCC 49882 / DSM 28221 / CCUG 30454 / Houston 1) (Rochalimaea henselae): thiC, Phosphomethylpyrimidine synthase (Q6G477; by sequence model)
- Bartonella quintana (strain Toulouse) (Rochalimaea quintana): thiC, Phosphomethylpyrimidine synthase (Q6G099; by sequence model)
- Bartonella tribocorum (strain DSM 28219 / CCUG 45778 / CIP 105476 / IBS 506): thiC, Phosphomethylpyrimidine synthase (A9IRH7; by sequence model)
- Baumannia cicadellinicola subsp. Homalodisca coagulata: thiC, Phosphomethylpyrimidine synthase (Q1LU45; by sequence model)
- Bifidobacterium longum (strain NCC 2705): thiE/thiC, Thiamine biosynthesis bifunctional protein ThiEC (Q8G7X1; by similarity)
- Bordetella avium (strain 197N): thiC, Phosphomethylpyrimidine synthase (Q2L083; by sequence model)
- Bordetella bronchiseptica (strain ATCC BAA-588 / NCTC 13252 / RB50) (Alcaligenes bronchisepticus): thiC, Phosphomethylpyrimidine synthase (Q7WQM6; by sequence model)
- Bordetella parapertussis (strain 12822 / ATCC BAA-587 / NCTC 13253): thiC, Phosphomethylpyrimidine synthase (Q7W1Q0; by sequence model)
- Bordetella pertussis (strain Tohama I / ATCC BAA-589 / NCTC 13251): thiC, Phosphomethylpyrimidine synthase (Q7W0D7; by sequence model)
- Bordetella petrii (strain ATCC BAA-461 / DSM 12804 / CCUG 43448 / CIP 107267 / Se-1111R): thiC, Phosphomethylpyrimidine synthase (A9IFG8; by sequence model)
- Bradyrhizobium diazoefficiens (strain JCM 10833 / BCRC 13528 / IAM 13628 / NBRC 14792 / USDA 110): thiC, Phosphomethylpyrimidine synthase (Q89FP0; by sequence model)
- Bradyrhizobium sp. (strain BTAi1 / ATCC BAA-1182): thiC, Phosphomethylpyrimidine synthase (A5EPQ5; by sequence model)
- Bradyrhizobium sp. (strain ORS 278): thiC, Phosphomethylpyrimidine synthase (A4YZQ6; by sequence model)
- Burkholderia ambifaria (strain ATCC BAA-244 / DSM 16087 / CCUG 44356 / LMG 19182 / AMMD) (Burkholderia cepacia (strain AMMD)): thiC, Phosphomethylpyrimidine synthase (Q0BGQ9; by sequence model)
- Burkholderia ambifaria (strain MC40-6): thiC, Phosphomethylpyrimidine synthase (B1YW60; by sequence model)
- Burkholderia cenocepacia (strain ATCC BAA-245 / DSM 16553 / LMG 16656 / NCTC 13227 / J2315 / CF5610) (Burkholderia cepacia (strain J2315)): thiC, Phosphomethylpyrimidine synthase (B4ED40; by sequence model)
- Burkholderia cenocepacia (strain HI2424): thiC, Phosphomethylpyrimidine synthase (A0K648; by sequence model)
- Burkholderia lata (strain ATCC 17760 / DSM 23089 / LMG 22485 / NCIMB 9086 / R18194 / 383): thiC, Phosphomethylpyrimidine synthase (Q39HY9; by sequence model)
- Burkholderia mallei (strain ATCC 23344): thiC, Phosphomethylpyrimidine synthase (Q62FE9; by sequence model)
- Burkholderia mallei (strain NCTC 10229): thiC, Phosphomethylpyrimidine synthase (A2S3Z6; by sequence model)
- Burkholderia mallei (strain NCTC 10247): thiC, Phosphomethylpyrimidine synthase (A3MIG6; by sequence model)
- Burkholderia mallei (strain SAVP1): thiC, Phosphomethylpyrimidine synthase (A1V2S9; by sequence model)
- Burkholderia multivorans (strain ATCC 17616 / 249): thiC, Phosphomethylpyrimidine synthase (A9ACX9; by sequence model)
- Burkholderia orbicola (strain AU 1054): thiC, Phosphomethylpyrimidine synthase (Q1BXK3; by sequence model)
- Burkholderia orbicola (strain MC0-3): thiC, Phosphomethylpyrimidine synthase (B1JYX0; by sequence model)
- Burkholderia pseudomallei (strain 1106a): thiC, Phosphomethylpyrimidine synthase (A3NTK3; by sequence model)
- Burkholderia pseudomallei (strain 1710b): thiC, Phosphomethylpyrimidine synthase (Q3JU20; by sequence model)
- Burkholderia pseudomallei (strain 668): thiC, Phosphomethylpyrimidine synthase (A3N7W7; by sequence model)
- Burkholderia pseudomallei (strain K96243): thiC, Phosphomethylpyrimidine synthase (Q63VF5; by sequence model)
- Burkholderia thailandensis (strain ATCC 700388 / DSM 13276 / CCUG 48851 / CIP 106301 / E264): thiC, Phosphomethylpyrimidine synthase (Q2SUP3; by sequence model)
- Burkholderia vietnamiensis (strain G4 / LMG 22486) (Burkholderia cepacia (strain R1808)): thiC, Phosphomethylpyrimidine synthase (A4JCZ0; by sequence model)
- Caldanaerobacter subterraneus subsp. tengcongensis (strain DSM 15242 / JCM 11007 / NBRC 100824 / MB4) (Thermoanaerobacter tengcongensis): thiC, Phosphomethylpyrimidine synthase (Q8R9P1; by sequence model)
- Campylobacter fetus subsp. fetus (strain 82-40): thiC, Phosphomethylpyrimidine synthase (A0RN29; by sequence model)
- Campylobacter hominis (strain ATCC BAA-381 / DSM 21671 / CCUG 45161 / LMG 19568 / NCTC 13146 / CH001A): thiC, Phosphomethylpyrimidine synthase (A7I162; by sequence model)
- Campylobacter jejuni (strain RM1221): thiC, Phosphomethylpyrimidine synthase (Q5HW14; by sequence model)
- Campylobacter jejuni subsp. doylei (strain ATCC BAA-1458 / RM4099 / 269.97): thiC, Phosphomethylpyrimidine synthase (A7H4T0; by sequence model)
- Campylobacter jejuni subsp. jejuni serotype O:2 (strain ATCC 700819 / NCTC 11168): thiC, Phosphomethylpyrimidine synthase (Q9PI55; by sequence model)
- Campylobacter jejuni subsp. jejuni serotype O:23/36 (strain 81-176): thiC, Phosphomethylpyrimidine synthase (A1VYG9; by sequence model)
- Campylobacter jejuni subsp. jejuni serotype O:6 (strain 81116 / NCTC 11828): thiC, Phosphomethylpyrimidine synthase (A8FKN8; by sequence model)
- Carboxydothermus hydrogenoformans (strain ATCC BAA-161 / DSM 6008 / Z-2901): thiC, Phosphomethylpyrimidine synthase (Q3AE33; by sequence model)
- Caulobacter sp. (strain K31): thiC, Phosphomethylpyrimidine synthase (B0T2Q1; by sequence model)
- Caulobacter vibrioides (strain NA1000 / CB15N) (Caulobacter crescentus): thiC, Phosphomethylpyrimidine synthase (B8GX84; by sequence model)
- Cellvibrio japonicus (strain Ueda107) (Pseudomonas fluorescens subsp. cellulosa): thiC, Phosphomethylpyrimidine synthase (B3PCK0; by sequence model)
- Chlorobaculum parvum (strain DSM 263 / NCIMB 8327) (Chlorobium vibrioforme subsp. thiosulfatophilum): thiC, Phosphomethylpyrimidine synthase (B3QPT5; by sequence model)
- Chlorobaculum tepidum (strain ATCC 49652 / DSM 12025 / NBRC 103806 / TLS) (Chlorobium tepidum): thiC, Phosphomethylpyrimidine synthase (Q8KCH9; by sequence model)
- Chlorobium chlorochromatii (strain CaD3): thiC, Phosphomethylpyrimidine synthase (Q3ATM0; by sequence model)
- Chlorobium limicola (strain DSM 245 / NBRC 103803 / 6330): thiC, Phosphomethylpyrimidine synthase (B3EE09; by sequence model)
- Chlorobium luteolum (strain DSM 273 / BCRC 81028 / 2530) (Pelodictyon luteolum): thiC, Phosphomethylpyrimidine synthase (Q3B2V9; by sequence model)
- Chlorobium phaeobacteroides (strain BS1): thiC, Phosphomethylpyrimidine synthase (B3EPH6; by sequence model)
- Chlorobium phaeovibrioides (strain DSM 265 / 1930) (Prosthecochloris vibrioformis (strain DSM 265)): thiC, Phosphomethylpyrimidine synthase (A4SFM6; by sequence model)
- Chromobacterium violaceum (strain ATCC 12472 / DSM 30191 / JCM 1249 / CCUG 213 / NBRC 12614 / NCIMB 9131 / NCTC 9757 / MK): thiC, Phosphomethylpyrimidine synthase (Q7P1H8; by sequence model)
- Citrobacter koseri (strain ATCC BAA-895 / CDC 4225-83 / SGSC4696): thiC, Phosphomethylpyrimidine synthase (A8AKS9; by sequence model)
- Clostridioides difficile (strain 630) (Peptoclostridium difficile): thiC, Phosphomethylpyrimidine synthase (Q186R0; by sequence model)
- Clostridium acetobutylicum (strain ATCC 824 / DSM 792 / JCM 1419 / IAM 19013 / LMG 5710 / NBRC 13948 / NRRL B-527 / VKM B-1787 / 2291 / W): thiC, Phosphomethylpyrimidine synthase (Q97EU2; by sequence model)
- Clostridium botulinum (strain 657 / Type Ba4): thiC, Phosphomethylpyrimidine synthase (C3L2Y4; by sequence model)
- Clostridium botulinum (strain ATCC 19397 / Type A): thiC, Phosphomethylpyrimidine synthase (A7FXG9; by sequence model)
- Clostridium botulinum (strain Hall / ATCC 3502 / NCTC 13319 / Type A): thiC, Phosphomethylpyrimidine synthase (A5I5Z5; by sequence model)
- Clostridium botulinum (strain Kyoto / Type A2): thiC, Phosphomethylpyrimidine synthase (C1FVP6; by sequence model)
- Clostridium botulinum (strain Langeland / NCTC 10281 / Type F): thiC, Phosphomethylpyrimidine synthase (A7GHD2; by sequence model)
- Clostridium botulinum (strain Loch Maree / Type A3): thiC, Phosphomethylpyrimidine synthase (B1KZJ7; by sequence model)
- Clostridium botulinum (strain Okra / Type B1): thiC, Phosphomethylpyrimidine synthase (B1ILH9; by sequence model)
- Clostridium kluyveri (strain ATCC 8527 / DSM 555 / NBRC 12016 / NCIMB 10680 / K1): thiC, Phosphomethylpyrimidine synthase (A5N937; by sequence model)
- Clostridium kluyveri (strain NBRC 12016): thiC, Phosphomethylpyrimidine synthase (B9E2H5; by sequence model)
- Clostridium novyi (strain NT): thiC, Phosphomethylpyrimidine synthase (A0Q1U9; by sequence model)
- Clostridium perfringens (strain 13 / Type A): thiC, Phosphomethylpyrimidine synthase (Q8XMK9; by sequence model)
- Clostridium perfringens (strain ATCC 13124 / DSM 756 / JCM 1290 / NCIMB 6125 / NCTC 8237 / Type A): thiC, Phosphomethylpyrimidine synthase (Q0TTB7; by sequence model)
- Clostridium perfringens (strain SM101 / Type A): thiC, Phosphomethylpyrimidine synthase (Q0SV55; by sequence model)
- Clostridium tetani (strain Massachusetts / E88): thiC, Phosphomethylpyrimidine synthase (Q897B2; by sequence model)
- Colwellia psychrerythraea (strain 34H / ATCC BAA-681) (Vibrio psychroerythus): thiC, Phosphomethylpyrimidine synthase (Q48A96; by sequence model)
- Corynebacterium diphtheriae (strain ATCC 700971 / NCTC 13129 / Biotype gravis): thiC, Phosphomethylpyrimidine synthase (P61424; by sequence model)
- Corynebacterium efficiens (strain DSM 44549 / YS-314 / AJ 12310 / JCM 11189 / NBRC 100395): thiC, Phosphomethylpyrimidine synthase (Q8FPT3; by sequence model)
- Corynebacterium glutamicum (strain ATCC 13032 / DSM 20300 / JCM 1318 / BCRC 11384 / CCUG 27702 / LMG 3730 / NBRC 12168 / NCIMB 10025 / NRRL B-2784 / 534): thiC, Phosphomethylpyrimidine synthase (Q8NQW7; by sequence model)
- Corynebacterium glutamicum (strain R): thiC, Phosphomethylpyrimidine synthase (A4QDR7; by sequence model)
- Corynebacterium jeikeium (strain K411): thiC, Phosphomethylpyrimidine synthase (Q4JVZ0; by sequence model)
- Coxiella burnetii (strain CbuG_Q212) (Coxiella burnetii (strain Q212)): thiC, Phosphomethylpyrimidine synthase (B6J1X8; by sequence model)
- Coxiella burnetii (strain CbuK_Q154) (Coxiella burnetii (strain Q154)): thiC, Phosphomethylpyrimidine synthase (B6J5W3; by sequence model)
- Coxiella burnetii (strain Dugway 5J108-111): thiC, Phosphomethylpyrimidine synthase (A9KGN7; by sequence model)
- Coxiella burnetii (strain RSA 493 / Nine Mile phase I): thiC, Phosphomethylpyrimidine synthase (Q83EJ0; by sequence model)
- Crocosphaera subtropica (strain ATCC 51142 / BH68) (Cyanothece sp. (strain ATCC 51142)): thiC, Phosphomethylpyrimidine synthase (B1WW40; by sequence model)
- Cupriavidus metallidurans (strain ATCC 43123 / DSM 2839 / NBRC 102507 / CH34) (Ralstonia metallidurans): thiC, Phosphomethylpyrimidine synthase (Q1LS28; by sequence model)
- Cupriavidus necator (strain ATCC 17699 / DSM 428 / KCTC 22496 / NCIMB 10442 / H16 / Stanier 337) (Ralstonia eutropha): thiC, Phosphomethylpyrimidine synthase (Q0KF34; by sequence model)
- Cupriavidus pinatubonensis (strain JMP 134 / LMG 1197) (Cupriavidus necator (strain JMP 134)): thiC, Phosphomethylpyrimidine synthase (Q476U6; by sequence model)
- Cupriavidus taiwanensis (strain DSM 17343 / BCRC 17206 / CCUG 44338 / CIP 107171 / LMG 19424 / R1) (Ralstonia taiwanensis (strain LMG 19424)): thiC, Phosphomethylpyrimidine synthase (B2AGF3; by sequence model)
- Cyanothece sp. (strain PCC 7425 / ATCC 29141): thiC, Phosphomethylpyrimidine synthase (B8HNW1; by sequence model)
- Dechloromonas aromatica (strain RCB): thiC, Phosphomethylpyrimidine synthase (Q478T2; by sequence model)
- Dehalococcoides mccartyi (strain ATCC BAA-2100 / JCM 16839 / KCTC 5957 / BAV1): thiC, Phosphomethylpyrimidine synthase (A5FR94; by sequence model)
- Dehalococcoides mccartyi (strain ATCC BAA-2266 / KCTC 15142 / 195) (Dehalococcoides ethenogenes (strain 195)): thiC, Phosphomethylpyrimidine synthase (Q3Z8E2; by sequence model)
- Dehalococcoides mccartyi (strain CBDB1): thiC, Phosphomethylpyrimidine synthase (Q3ZXE1; by sequence model)
- Deinococcus geothermalis (strain DSM 11300 / CIP 105573 / AG-3a): thiC, Phosphomethylpyrimidine synthase (Q1IX15; by sequence model)
- Deinococcus radiodurans (strain ATCC 13939 / DSM 20539 / JCM 16871 / CCUG 27074 / LMG 4051 / NBRC 15346 / NCIMB 9279 / VKM B-1422 / R1): thiC, Phosphomethylpyrimidine synthase (Q9RYX8; by sequence model)
- Desulfitobacterium hafniense (strain DSM 10664 / DCB-2): thiC, Phosphomethylpyrimidine synthase (B8FUD2; by sequence model)
- Desulforamulus reducens (strain ATCC BAA-1160 / DSM 100696 / MI-1) (Desulfotomaculum reducens): thiC, Phosphomethylpyrimidine synthase (A4J8J1; by sequence model)
- Desulforudis audaxviator (strain MP104C): thiC, Phosphomethylpyrimidine synthase (B1I672; by sequence model)
- Desulfosudis oleivorans (strain DSM 6200 / JCM 39069 / Hxd3) (Desulfococcus oleovorans): thiC, Phosphomethylpyrimidine synthase (A8ZVP4; by sequence model)
- Desulfotalea psychrophila (strain LSv54 / DSM 12343): thiC, Phosphomethylpyrimidine synthase (Q6AK99; by sequence model)
- Ectopseudomonas mendocina (strain ymp) (Pseudomonas mendocina): thiC, Phosphomethylpyrimidine synthase (A4XPW1; by sequence model)
- Ehrlichia canis (strain Jake): thiC, Phosphomethylpyrimidine synthase (Q3YSI0; by sequence model)
- Ehrlichia chaffeensis (strain ATCC CRL-10679 / Arkansas): thiC, Phosphomethylpyrimidine synthase (Q2GG37; by sequence model)
- Ehrlichia ruminantium (strain Gardel): thiC, Phosphomethylpyrimidine synthase (Q5FHG9; by sequence model)
- Ehrlichia ruminantium (strain Welgevonden): thiC, Phosphomethylpyrimidine synthase (Q5HBN2; by sequence model)
- Erythrobacter litoralis (strain HTCC2594): thiC, Phosphomethylpyrimidine synthase (Q2N8D9; by sequence model)
- Escherichia coli (strain 55989 / EAEC): thiC, Phosphomethylpyrimidine synthase (B7LA88; by sequence model)
- Escherichia coli (strain ATCC 8739 / DSM 1576 / NBRC 3972 / NCIMB 8545 / WDCM 00012 / Crooks): thiC, Phosphomethylpyrimidine synthase (B1IUQ3; by sequence model)
- Escherichia coli (strain K12 / DH10B): thiC, Phosphomethylpyrimidine synthase (B1XBZ7; by sequence model)
- Escherichia coli (strain K12 / MC4100 / BW2952): thiC, Phosphomethylpyrimidine synthase (C5A0T5; by sequence model)
- Escherichia coli (strain K12): thiC, Phosphomethylpyrimidine synthase (P30136; by sequence model)
- Escherichia coli (strain SE11): thiC, Phosphomethylpyrimidine synthase (B6I5K5; by sequence model)
- Escherichia coli (strain SMS-3-5 / SECEC): thiC, Phosphomethylpyrimidine synthase (B1LNU6; by sequence model)
- Escherichia coli O127:H6 (strain E2348/69 / EPEC): thiC, Phosphomethylpyrimidine synthase (B7UPE9; by sequence model)
- Escherichia coli O139:H28 (strain E24377A / ETEC): thiC, Phosphomethylpyrimidine synthase (A7ZUK9; by sequence model)
- Escherichia coli O157:H7: thiC, Phosphomethylpyrimidine synthase (Q8X6X9; by sequence model)
- Escherichia coli O157:H7 (strain EC4115 / EHEC): thiC, Phosphomethylpyrimidine synthase (B5Z090; by sequence model)
- Escherichia coli O17:K52:H18 (strain UMN026 / ExPEC): thiC, Phosphomethylpyrimidine synthase (B7NFT5; by sequence model)
- Escherichia coli O1:K1 / APEC: thiC, Phosphomethylpyrimidine synthase (A1AIG5; by sequence model)
- Escherichia coli O45:K1 (strain S88 / ExPEC): thiC, Phosphomethylpyrimidine synthase (B7MIY0; by sequence model)
- Escherichia coli O6:H1 (strain CFT073 / ATCC 700928 / UPEC): thiC, Phosphomethylpyrimidine synthase (Q8FB77; by sequence model)
- Escherichia coli O6:K15:H31 (strain 536 / UPEC): thiC, Phosphomethylpyrimidine synthase (Q0TA71; by sequence model)
- Escherichia coli O7:K1 (strain IAI39 / ExPEC): thiC, Phosphomethylpyrimidine synthase (B7NRS7; by sequence model)
- Escherichia coli O8 (strain IAI1): thiC, Phosphomethylpyrimidine synthase (B7M7Q3; by sequence model)
- Escherichia coli O81 (strain ED1a): thiC, Phosphomethylpyrimidine synthase (B7MRC0; by sequence model)
- Escherichia coli O9:H4 (strain HS): thiC, Phosphomethylpyrimidine synthase (A8A794; by sequence model)
- Escherichia fergusonii (strain ATCC 35469 / DSM 13698 / CCUG 18766 / IAM 14443 / JCM 21226 / LMG 7866 / NBRC 102419 / NCTC 12128 / CDC 0568-73): thiC, Phosphomethylpyrimidine synthase (B7LUK8; by sequence model)
- Finegoldia magna (strain ATCC 29328 / DSM 20472 / WAL 2508) (Peptostreptococcus magnus): thiC, Phosphomethylpyrimidine synthase (B0S3A6; by sequence model)
- Frankia casuarinae (strain DSM 45818 / CECT 9043 / HFP020203 / CcI3): thiC, Phosphomethylpyrimidine synthase (Q2JG22; by sequence model)
- Fusobacterium nucleatum subsp. nucleatum (strain ATCC 25586 / DSM 15643 / BCRC 10681 / CIP 101130 / JCM 8532 / KCTC 2640 / LMG 13131 / VPI 4355): thiC, Phosphomethylpyrimidine synthase (Q8RI60; by sequence model)
- Geobacillus kaustophilus (strain HTA426): thiC, Phosphomethylpyrimidine synthase (Q5L325; by sequence model)
- Geobacillus sp. (strain WCH70): thiC, Phosphomethylpyrimidine synthase (C5D571; by sequence model)
- Geobacillus thermodenitrificans (strain NG80-2): thiC, Phosphomethylpyrimidine synthase (A4IK74; by sequence model)
- Geobacter metallireducens (strain ATCC 53774 / DSM 7210 / GS-15): thiC, Phosphomethylpyrimidine synthase (Q39RJ6; by sequence model)
- Gillisella ampelina (strain ATCC BAA-846 / DSM 112012 / S4) (Agrobacterium vitis): thiC, Phosphomethylpyrimidine synthase (B9K253; by sequence model)
- Gloeobacter violaceus (strain ATCC 29082 / PCC 7421): thiC, Phosphomethylpyrimidine synthase (Q7NLK5; by sequence model)
- Gloeothece citriformis (strain PCC 7424) (Cyanothece sp. (strain PCC 7424)): thiC, Phosphomethylpyrimidine synthase (B7KDN8; by sequence model)
- Gluconobacter oxydans (strain 621H) (Gluconobacter suboxydans): thiC, Phosphomethylpyrimidine synthase (Q5FNT7; by sequence model)
- Hahella chejuensis (strain KCTC 2396): thiC, Phosphomethylpyrimidine synthase (Q2SQL8; by sequence model)
- Halalkalibacterium halodurans (strain ATCC BAA-125 / DSM 18197 / FERM 7344 / JCM 9153 / C-125) (Bacillus halodurans): thiC, Phosphomethylpyrimidine synthase (Q9KBJ4; by sequence model)
- Haloarcula marismortui (strain ATCC 43049 / DSM 3752 / JCM 8966 / VKM B-1809) (Halobacterium marismortui): thiC, Phosphomethylpyrimidine synthase (Q5V2X0; by sequence model)
- Halobacterium salinarum (strain ATCC 29341 / DSM 671 / R1): thiC, Phosphomethylpyrimidine synthase (B0R400; by sequence model)
- Halobacterium salinarum (strain ATCC 700922 / JCM 11081 / NRC-1) (Halobacterium halobium): thiC, Phosphomethylpyrimidine synthase (Q9HRG2; by sequence model)
- Helicobacter hepaticus (strain ATCC 51449 / 3B1): thiC, Phosphomethylpyrimidine synthase (Q7VFU4; by sequence model)
- Herminiimonas arsenicoxydans: thiC, Phosphomethylpyrimidine synthase (A4G224; by sequence model)
- Hydrogenovibrio crunogenus (strain DSM 25203 / XCL-2) (Thiomicrospira crunogena): thiC, Phosphomethylpyrimidine synthase (Q31JC9; by sequence model)
- Idiomarina loihiensis (strain ATCC BAA-735 / DSM 15497 / L2-TR): thiC, Phosphomethylpyrimidine synthase (Q5QUD0; by sequence model)
- Ignicoccus hospitalis (strain KIN4/I / DSM 18386 / JCM 14125): thiC, Phosphomethylpyrimidine synthase (A8A8N6; by sequence model)
- Janthinobacterium sp. (strain Marseille) (Minibacterium massiliensis): thiC, Phosphomethylpyrimidine synthase (A6SUX7; by sequence model)
- Klebsiella pneumoniae subsp. pneumoniae (strain ATCC 700721 / MGH 78578): thiC, Phosphomethylpyrimidine synthase (A6TGQ1; by sequence model)
- Klebsiella variicola (strain 342) (Klebsiella pneumoniae): thiC, Phosphomethylpyrimidine synthase (B5XYE4; by sequence model)
- Leptospira borgpetersenii serovar Hardjo-bovis (strain JB197): thiC, Phosphomethylpyrimidine synthase (Q04VF1; by sequence model)
- Leptospira borgpetersenii serovar Hardjo-bovis (strain L550): thiC, Phosphomethylpyrimidine synthase (Q04Y23; by sequence model)
- Leptospira interrogans serogroup Icterohaemorrhagiae serovar Lai (strain 56601): thiC, Phosphomethylpyrimidine synthase (Q8F7G5; by sequence model)
- Leptospira interrogans serogroup Icterohaemorrhagiae serovar copenhageni (strain Fiocruz L1-130): thiC, Phosphomethylpyrimidine synthase (Q72NZ8; by sequence model)
- Leptothrix cholodnii (strain ATCC 51168 / LMG 8142 / SP-6) (Leptothrix discophora (strain SP-6)): thiC, Phosphomethylpyrimidine synthase (B1Y5I3; by sequence model)
- Mesorhizobium japonicum (strain LMG 29417 / CECT 9101 / MAFF 303099) (Mesorhizobium loti (strain MAFF 303099)): thiC, Phosphomethylpyrimidine synthase (Q98AZ3; by sequence model)
- Methanocaldococcus jannaschii (strain ATCC 43067 / DSM 2661 / JAL-1 / JCM 10045 / NBRC 100440) (Methanococcus jannaschii): thiC, Phosphomethylpyrimidine synthase (Q58432; by sequence model)
- Methanococcus aeolicus (strain ATCC BAA-1280 / DSM 17508 / OCM 812 / Nankai-3): thiC, Phosphomethylpyrimidine synthase (A6UT74; by sequence model)
- Methanococcus maripaludis (strain C5 / ATCC BAA-1333): thiC, Phosphomethylpyrimidine synthase (A4G002; by sequence model)
- Methanococcus maripaludis (strain C6 / ATCC BAA-1332): thiC, Phosphomethylpyrimidine synthase (A9A8A9; by sequence model)
- Methanococcus maripaludis (strain C7 / ATCC BAA-1331): thiC, Phosphomethylpyrimidine synthase (A6VIH6; by sequence model)
- Methanococcus maripaludis (strain DSM 14266 / JCM 13030 / NBRC 101832 / S2 / LL): thiC, Phosphomethylpyrimidine synthase (P61428; by sequence model)
